HSV2 (SGD:S000003455)
Organism: Saccharomyces cerevisiae S288C
Type: Gene Ontology causal activity model

Annotated activities:
- HSV2 acts in piecemeal microautophagy of the nucleus [mutant phenotype: PMID 18769150]
- HSV2 acts causally upstream of or within microautophagy [mutant phenotype: PMID 41806572]
- HSV2 acts causally upstream of or within membrane fission (occurs in fungal-type vacuole) [genetic interaction: PMID 42135946]
- HSV2 acts causally upstream of or within autophagy [mutant phenotype: PMID 42135946]
- HSV2 has phosphatidylinositol-3,5-bisphosphate binding [direct assay, mutant phenotype: PMID 15103325, PMID 22704557, PMID 22753491]
- HSV2 has phosphatidylinositol-3-phosphate binding [direct assay, mutant phenotype: PMID 15155809, PMID 22704557, PMID 22753491]
- HSV2 has phosphatidylinositol-4-phosphate binding [direct assay: PMID 15155809]
- HSV2 has phosphatidylinositol-5-phosphate binding [direct assay: PMID 22704557]
Other statements:
- HSV2 (active in phagophore assembly site) [direct assay: PMID 42135946]
- HSV2 (active in phagophore) [direct assay: PMID 42135946]
- HSV2 (located in cytoplasm) [direct assay: PMID 15103325]
- HSV2 (located in endosome) [direct assay: PMID 18769150]
- HSV2 (located in fungal-type vacuole membrane) [high throughput direct assay: PMID 26928762]
- HSV2 (located in fungal-type vacuole) [direct assay: PMID 15155809]